EC 3.2.2.9: adenosylhomocysteine nucleosidase (BRENDA) (part 3 of 4)
Reaction: S-adenosyl-L-homocysteine + H2O = S-(5-deoxy-D-ribos-5-yl)-L-homocysteine + adenine

Protein in Brucella melitensis: studied in [Kang 2014]
Natural substrates and products in Brucella melitensis: S-adenosyl-L-homocysteine + H2O -> S-(5-deoxy-D-ribos-5-yl)-L-homocysteine + adenine [Kang 2014]
KM in Brucella melitensis: 0.004 mM for S-adenosyl-L-homocysteine (wild type enzyme, at pH 7.0 and 37°C) [Kang 2014]; 0.0056 mM for S-adenosyl-L-homocysteine (mutant enzyme S167A, at pH 7.0 and 37°C) [Kang 2014]; 0.0061 mM for S-adenosyl-L-homocysteine (mutant enzyme R85H, at pH 7.0 and 37°C) [Kang 2014]; 0.0068 mM for S-adenosyl-L-homocysteine (mutant enzyme R85A, at pH 7.0 and 37°C) [Kang 2014]; 0.0133 mM for S-adenosyl-L-homocysteine (mutant enzyme R164A, at pH 7.0 and 37°C) [Kang 2014]; 0.0381 mM for S-adenosyl-L-homocysteine (mutant enzyme Y134A, at pH 7.0 and 37°C) [Kang 2014]; 0.0452 mM for S-adenosyl-L-homocysteine (mutant enzyme Y134F, at pH 7.0 and 37°C) [Kang 2014]; 0.0951 mM for S-adenosyl-L-homocysteine (mutant enzyme M144A, at pH 7.0 and 37°C) [Kang 2014]
kcat in Brucella melitensis: 0.15 s-1 for S-adenosyl-L-homocysteine (mutant enzyme M144A, at pH 7.0 and 37°C) [Kang 2014]; 0.35 s-1 for S-adenosyl-L-homocysteine (mutant enzyme Y134F, at pH 7.0 and 37°C) [Kang 2014]; 0.39 s-1 for S-adenosyl-L-homocysteine (mutant enzyme Y134A, at pH 7.0 and 37°C) [Kang 2014]; 0.55 s-1 for S-adenosyl-L-homocysteine (mutant enzyme S167A, at pH 7.0 and 37°C) [Kang 2014]; 0.92 s-1 for S-adenosyl-L-homocysteine (mutant enzyme R85H, at pH 7.0 and 37°C) [Kang 2014]; 0.93 s-1 for S-adenosyl-L-homocysteine (mutant enzyme R85A, at pH 7.0 and 37°C) [Kang 2014]; 4.7 s-1 for S-adenosyl-L-homocysteine (mutant enzyme R164A, at pH 7.0 and 37°C) [Kang 2014]; 7.1 s-1 for S-adenosyl-L-homocysteine (wild type enzyme, at pH 7.0 and 37°C) [Kang 2014]
kcat/KM in Brucella melitensis: 1.6 mM-1 s-1 for S-adenosyl-L-homocysteine (mutant enzyme M144A, at pH 7.0 and 37°C) [Kang 2014]; 7.8 mM-1 s-1 for S-adenosyl-L-homocysteine (mutant enzyme Y134F, at pH 7.0 and 37°C) [Kang 2014]; 10 mM-1 s-1 for S-adenosyl-L-homocysteine (mutant enzyme Y134A, at pH 7.0 and 37°C) [Kang 2014]; 100 mM-1 s-1 for S-adenosyl-L-homocysteine (mutant enzyme S167A, at pH 7.0 and 37°C) [Kang 2014]; 140 mM-1 s-1 for S-adenosyl-L-homocysteine (mutant enzyme R85A, at pH 7.0 and 37°C) [Kang 2014]; 150 mM-1 s-1 for S-adenosyl-L-homocysteine (mutant enzyme R85H, at pH 7.0 and 37°C) [Kang 2014]; 350 mM-1 s-1 for S-adenosyl-L-homocysteine (mutant enzyme R164A, at pH 7.0 and 37°C) [Kang 2014]; 1800 mM-1 s-1 for S-adenosyl-L-homocysteine (wild type enzyme, at pH 7.0 and 37°C) [Kang 2014]
Variants in Brucella melitensis: D168A (completely inactive) [Kang 2014]; D168N (completely inactive) [Kang 2014]; E145Q (completely inactive) [Kang 2014]; E18A (completely inactive) [Kang 2014]; E18Q (completely inactive) [Kang 2014]; M144A (the mutant shows 0.1% catalytic efficiency compared to the wild type enzyme) [Kang 2014]; R164A (the mutant shows 19.4% catalytic efficiency compared to the wild type enzyme) [Kang 2014]; R85A (the mutant shows 7.6% catalytic efficiency compared to the wild type enzyme) [Kang 2014]; R85H (the mutant shows 8.1% catalytic efficiency compared to the wild type enzyme) [Kang 2014]; S167A (the mutant shows 5.6% catalytic efficiency compared to the wild type enzyme) [Kang 2014]; Y134A (the mutant shows 0.6% catalytic efficiency compared to the wild type enzyme) [Kang 2014]; Y134F (the mutant shows 0.4% catalytic efficiency compared to the wild type enzyme) [Kang 2014]
Subunits in Brucella melitensis: x * 25000, His-tagged enzyme, calculated from amino acid sequence [Kang 2014]
Molecular weight in Brucella melitensis: 25000 Da (x * 25000, His-tagged enzyme, calculated from amino acid sequence) [Kang 2014]
Crystal structure in Brucella melitensis: in complex with adenine, hanging drop vapor diffusion method, using 20% (w/v) PEG 1000, 0.1 M phosphatecitrate (pH 4.2) and 0.2 M Li2SO4 [Kang 2014]
Cloning in Brucella melitensis: expressed in Escherichia coli BL21(DE3) cells [Kang 2014]
Purification in Brucella melitensis: nickel affinity column chromatography and Superdex 200 gel filtration [Kang 2014]
Names used in Brucella melitensis: 5'-methylthioadenosine/S-adenosylhomocysteine nucleosidase [Kang 2014]; MTAN [Kang 2014]

Protein in Borreliella burgdorferi: studied in [Cluss 2004, Parveen 2011]; isolate B314 and strain N40 [Cornell 2009]
Natural substrates and products in Borreliella burgdorferi: 5'-deoxyadenosine + H2O -> 5-deoxy-D-ribose + adenine [Parveen 2011]; 5'-methylthioadenosine + H2O -> 5-methylthio-D-ribose + adenine [Parveen 2011]; S-adenosyl-L-homocysteine + H2O -> S-(5-deoxy-D-ribos-5-yl)-L-homocysteine + adenine [Parveen 2011]
Substrates and products in Borreliella burgdorferi: S-adenosyl-L-homocysteine + H2O -> adenine + S-ribosyl-L-homocysteine (Pfs protein displays 76% activity and Bgp protein shows 84% relative activity towards S-adenosyl-L-homocysteine) [Cornell 2009]
Inhibitors (-) in Borreliella burgdorferi: (3R,4S)-4-(benzylthiomethyl)-1-[(9-deazaadenin-9-yl)methyl]-3-hydroxypyrrolidine (complete inhibition at 0.1 mM) [Cornell 2009]; 5'-p-aminophenylthioadenosine (Pfs protein shows 45% relative activity in the presence of 0.1 mM 5'-p-aminophenylthioadenosine, Bgp protein shows 20% relative activity in the presence of 0.1 mM 5'-p-aminophenylthioadenosine) [Cornell 2009]; 5'-p-nitrophenylthioadenosine [Cornell 2009]; 5'-p-nitrophenythioadenosine (Pfs protein shows 0.6% relative activity in the presence of 0.1 mM 5'-p-aminophenylthioadenosine, Bgp protein shows 5% relative activity in the presence of 0.1 mM 5'-p-aminophenylthioadenosine) [Cornell 2009]; Formycin A (complete inhibition at 0.1 mM) [Cornell 2009]
Ki in Borreliella burgdorferi: 0.0000023 mM for (3R,4S)-4-(benzylthiomethyl)-1-[(9-deazaadenin-9-yl)methyl]-3-hydroxypyrrolidine (Bgp protein, at pH 5.0) [Cornell 2009]; 0.0000034 mM for (3R,4S)-4-(benzylthiomethyl)-1-[(9-deazaadenin-9-yl)methyl]-3-hydroxypyrrolidine (Pfs protein, at pH 5.0) [Cornell 2009]; 0.000077 mM for 5'-p-aminophenylthioadenosine (Pfs protein, at pH 5.0) [Cornell 2009]; 0.000116 mM for 5'-p-aminophenylthioadenosine (Bgp protein, at pH 5.0) [Cornell 2009]; 0.000587 mM for 5'-p-nitrophenylthioadenosine (Pfs protein, at pH 5.0) [Cornell 2009]; 0.000698 mM for 5'-p-nitrophenylthioadenosine (Bgp protein, at pH 5.0) [Cornell 2009]; 0.00105 mM for Formycin A (Pfs protein, at pH 5.0) [Cornell 2009]; 0.00269 mM for Formycin A (Bgp protein, at pH 5.0) [Cornell 2009]
KM in Borreliella burgdorferi: 0.0012 mM for S-adenosyl-L-homocysteine (Pfs protein, at pH 5.0) [Cornell 2009]; 0.0016 mM for S-adenosyl-L-homocysteine (Bgp protein, at pH 5.0) [Cornell 2009]
Specific activity in Borreliella burgdorferi: 3.1 µmol/min/mg (Bgp protein, using S-adenosyl-L-homocysteine as substrate, pH 5.0) [Cornell 2009]; 3.7 µmol/min/mg (Pfs protein, using S-adenosyl-L-homocysteine as substrate, pH 5.0) [Cornell 2009]
Function in Borreliella burgdorferi: physiological function (the enzyme is involved in the synthesis of 4,5-dihdroxy-2,3-pentanedione from methionine. S-adenosyl-L-homocysteine hydrolysis by MTA/SAH nucleosidase yields S-(5-deoxy-D-ribos-5-yl)-L-homocysteine, a precursor of autoinducer-2 synthesis, a quorum-sensing signal that governs a variety of bacterial phenotypes such as virulence and biofilm formation) [Parveen 2011]
Localisation in Borreliella burgdorferi: extracellular [Cluss 2004]; cell surface (Bgp protein) [Cornell 2009]; cytoplasm (Pfs protein) [Cornell 2009]
Source tissue in Borreliella burgdorferi: culture medium [Cluss 2004]
Subunits in Borreliella burgdorferi: x * 26000, SDS-PAGE [Cluss 2004]; dimer [Parveen 2011]
Molecular weight in Borreliella burgdorferi: 26000 Da (x * 26000, SDS-PAGE) [Cluss 2004]
Application in Borreliella burgdorferi: medicine (inhibitors of MTA/SAH nucleosidase are anti-infective drugs against various bacterial pathogens) [Parveen 2011]
Names used in Borreliella burgdorferi: 5'-methylthioadenosine/S-adenosylhomocysteine nucleosidase [Cluss 2004, Cornell 2009]; Pfs-2 [Cluss 2004]; Bgp protein [Cornell 2009]; glycosaminoglycan-binding protein [Cornell 2009]; methylthioadenosine/S-adenosylhomocysteine nucleosidase [Cornell 2009, Parveen 2011]; MTA/SAH nucleosidase [Cornell 2009, Parveen 2011]; Pfs protein [Cornell 2009]; Bgp [Parveen 2011]; Pfs [Parveen 2011]

Protein in Vibrio cholerae serotype O1: studied in [Gutierrez 2009]
Substrates and products in Vibrio cholerae serotype O1: 5'-methylthioadenosine + phosphate -> adenine + 5-methylthio-D-ribose 1-phosphate [Gutierrez 2009]; S-adenosyl-L-homocysteine + H2O -> adenine + S-ribosyl-L-homocysteine [Gutierrez 2009]; S-adenosylhomocysteine + ? -> ? [Gutierrez 2009]
Inhibitors (-) in Vibrio cholerae serotype O1: 5'-butylthio-DADMe-ImmucillinA (potent MTAN inhibitor, disrupting autoinducer production in a dose-dependent manner without affecting growth. Despite having a 3fold lower affinity with purified MTAN, 5'-butylthio-DADMe-ImmucillinA inhibits cellular MTAN activity 5fold better than its methylthio- and ethylthio-counterparts, significant diffusion barrier) [Gutierrez 2009]; 5'-ethylthio-DADMe-ImmucillinA (potent MTAN inhibitor, disrupting autoinducer production in a dose-dependent manner without affecting growth) [Gutierrez 2009]; 5'-methylthio-DADMe-ImmucillinA (potent MTAN inhibitor, disrupting autoinducer production in a dose-dependent manner without affecting growth) [Gutierrez 2009]; benzylthio-immucillin A [Gutierrez 2009]; butylthio-4'-deaza-1'-aza-2'-deoxy-1'-(9-methylene)-immucillin-A (picomolar inhibitor of MTAN) [Gutierrez 2009]; ethylthio-4'-deaza-1'-aza-2'-deoxy-1'-(9-methylene)-immucillin-A (picomolar inhibitor of MTAN) [Gutierrez 2009]; ethylthio-immucillin A [Gutierrez 2009]; methylthio-4'-deaza-1'-aza-2'-deoxy-1'-(9-methylene)-immucillin-A (picomolar inhibitor of MTAN) [Gutierrez 2009]; methylthio-immucillin A [Gutierrez 2009]; p-chlorophenylthio-immucillin A [Gutierrez 2009]
Ki in Vibrio cholerae serotype O1: 0.00000007 mM for ethylthio-4'-deaza-1'-aza-2'-deoxy-1'-(9-methylene)-immucillin-A (at 25°C, in 50 mM phosphate buffer, pH 7.9, and 10 mM KCl) [Gutierrez 2009]; 0.00000007 mM for 5'-ethylthio-DADMe-ImmucillinA (in 50 mM phosphate buffer, pH 7.9, 10 mM KCl, at 25°C) [Gutierrez 2009]; 0.000000073 mM for methylthio-4'-deaza-1'-aza-2'-deoxy-1'-(9-methylene)-immucillin-A (at 25°C, in 50 mM phosphate buffer, pH 7.9, and 10 mM KCl) [Gutierrez 2009]; 0.000000073 mM for 5'-methylthio-DADMe-ImmucillinA (in 50 mM phosphate buffer, pH 7.9, 10 mM KCl, at 25°C) [Gutierrez 2009]; 0.000000208 mM for butylthio-4'-deaza-1'-aza-2'-deoxy-1'-(9-methylene)-immucillin-A (at 25°C, in 50 mM phosphate buffer, pH 7.9, and 10 mM KCl) [Gutierrez 2009]; 0.000000208 mM for 5'-butylthio-DADMe-ImmucillinA (in 50 mM phosphate buffer, pH 7.9, 10 mM KCl, at 25°C) [Gutierrez 2009]
IC50 in Vibrio cholerae serotype O1: 0.000006 mM for butylthio-4'-deaza-1'-aza-2'-deoxy-1'-(9-methylene)-immucillin-A (at 25°C, in 50 mM phosphate buffer, pH 7.9, and 10 mM KCl) [Gutierrez 2009]; 0.000006 mM for 5'-butylthio-DADMe-ImmucillinA (in 50 mM phosphate buffer, pH 7.9, 10 mM KCl, at 25°C) [Gutierrez 2009]; 0.000027 mM for methylthio-4'-deaza-1'-aza-2'-deoxy-1'-(9-methylene)-immucillin-A (at 25°C, in 50 mM phosphate buffer, pH 7.9, and 10 mM KCl) [Gutierrez 2009]; 0.000027 mM for 5'-methylthio-DADMe-ImmucillinA (in 50 mM phosphate buffer, pH 7.9, 10 mM KCl, at 25°C) [Gutierrez 2009]; 0.000031 mM for ethylthio-4'-deaza-1'-aza-2'-deoxy-1'-(9-methylene)-immucillin-A (at 25°C, in 50 mM phosphate buffer, pH 7.9, and 10 mM KCl) [Gutierrez 2009]; 0.000031 mM for 5'-ethylthio-DADMe-ImmucillinA (in 50 mM phosphate buffer, pH 7.9, 10 mM KCl, at 25°C) [Gutierrez 2009]
KM in Vibrio cholerae serotype O1: 0.003 mM for 5'-methylthioadenosine (at 25°C, in 100 mM HEPES buffer, pH 7.5, 50 mM KCl) [Gutierrez 2009]; 0.024 mM for S-adenosyl-L-homocysteine (at 25°C, in 100 mM HEPES, pH 7.5, and 50 mM KCl) [Gutierrez 2009]; 0.024 mM for S-adenosylhomocysteine (at 25°C, in 100 mM HEPES buffer, pH 7.5, 50 mM KCl) [Gutierrez 2009]
kcat in Vibrio cholerae serotype O1: 0.5 s-1 for S-adenosyl-L-homocysteine (at 25°C, in 100 mM HEPES, pH 7.5, and 50 mM KCl) [Gutierrez 2009]; 0.5 s-1 for S-adenosylhomocysteine (at 25°C, in 100 mM HEPES buffer, pH 7.5, 50 mM KCl) [Gutierrez 2009]; 2 s-1 for 5'-methylthioadenosine (at 25°C, in 100 mM HEPES buffer, pH 7.5, 50 mM KCl) [Gutierrez 2009]
kcat/KM in Vibrio cholerae serotype O1: 660 mM-1 s-1 for 5'-methylthioadenosine (at 25°C, in 100 mM HEPES buffer, pH 7.5, 50 mM KCl) [Gutierrez 2009]
Subunits in Vibrio cholerae serotype O1: dimer (crystallography) [Gutierrez 2009]
Crystal structure in Vibrio cholerae serotype O1: 5'-butylthio-DADMe-immucillinA-MTAN complex, by sitting drop vapor diffusion, at 18°C, to 2.3 A resolution. Structure of the MTAN monomer is a single mixed alpha/beta domain with central twisted nine-stranded mixed beta-sheet surrounded by six alpha-helices. Catalytic site is situated in a pocket formed by residues from beta10, a loop between beta8 and alpha4 and a loop contributed by the adjacent subunit. The catalytic site consists of the base binding site, the ribose binding site and the 5'-alkylthio-binding site [Gutierrez 2009]; in complex with But-dadme-imma A, sitting drop vapour diffusion method, with 0.2 M potassium iodide and 20% (w/v) PEG3350 [Gutierrez 2009]
Cloning in Vibrio cholerae serotype O1: expressed in Escherichia coli as a His-tagged recombinant protein [Gutierrez 2009]; expressed in Escherichia coli as His-tagged protein [Gutierrez 2009]
Application in Vibrio cholerae serotype O1: drug development (potential of MTAN as target for bacterial anti-infective drug design) [Gutierrez 2009]
Names used in Vibrio cholerae serotype O1: 5'-methylthioadenosine nucleosidase [Gutierrez 2009]; MTAN [Gutierrez 2009]

Protein in Mycobacterium tuberculosis: mtnN (P9WJM3) [Han 2017, Namanja-Magliano 2016]
Substrates and products in Mycobacterium tuberculosis: 5'-deoxyadenosine + H2O -> 5-deoxy-D-ribose + adenine [Han 2017]; 5'-deoxyadenosine + H2O => 5-deoxy-D-ribose + adenine (preferred substrate) [Namanja-Magliano 2016]; 5'-methylthioadenosine + H2O => 5-methylthio-D-ribose + adenine [Namanja-Magliano 2016]; S-adenosyl-L-homocysteine + H2O => S-(5-deoxy-D-ribos-5-yl)-L-homocysteine + adenine [Namanja-Magliano 2016]
Inhibitors (-) in Mycobacterium tuberculosis: (3R,4S)-1-[(4-amino-5H-pyrrolo[3,2-d]pyrimidin-7-yl)methyl]-4-methylpyrrolidin-3-ol (most potent inhibitor tested, 5'-deoxyadenosine transition state analogue, dissociation constant of 640 pM. Inhibitor has a weak cell growth effect on Mycobacterium tuberculosis or Mycobacterium smegmatis but is lethal toward Helicobacter pylori) [Han 2017]; (3R,4S)-1-[(4-amino-5H-pyrrolo[3,2-d]pyrimidin-7-yl)methyl]-4-[(hexylsulfanyl)methyl]pyrrolidin-3-ol (dissociation constant of 87 pM, inhibitor has a weak cell growth effect on Mycobacterium tuberculosis or Mycobacterium smegmatis but is lethal toward Helicobacter pylori) [Han 2017]; 5'-(2-ethylhex-1-yl)thio-DADMe-immucillin A [Namanja-Magliano 2016]; 5'-(4-chlorophenyl)thio-DADMe-immucillin A [Namanja-Magliano 2016]; 5'-(4-hydroxybutyl)thio-DADMe-immucillin A [Namanja-Magliano 2016]; 5'-butylthio-DADMe-immucillin A [Namanja-Magliano 2016]; 5'-hexylthio-DADMe-immucillin A (most potent inhibitor) [Namanja-Magliano 2016]; 5'-methylthio-DADMe-immucillin A [Namanja-Magliano 2016]
Ki in Mycobacterium tuberculosis: 0.00000064 mM for (3R,4S)-1-[(4-amino-5H-pyrrolo[3,2-d]pyrimidin-7-yl)methyl]-4-methylpyrrolidin-3-ol (pH 7.4, 25°C) [Han 2017]; 0.000000087 mM for 5'-hexylthio-DADMe-immucillin A (pH and temperature not specified in the publication) [Namanja-Magliano 2016]; 0.000000099 mM for 5'-(2-ethylhex-1-yl)thio-DADMe-immucillin A (pH and temperature not specified in the publication) [Namanja-Magliano 2016]; 0.000000258 mM for 5'-(4-chlorophenyl)thio-DADMe-immucillin A (pH and temperature not specified in the publication) [Namanja-Magliano 2016]; 0.000000606 mM for 5'-(4-hydroxybutyl)thio-DADMe-immucillin A (pH and temperature not specified in the publication) [Namanja-Magliano 2016]; 0.0000013 mM for 5'-butylthio-DADMe-immucillin A (pH and temperature not specified in the publication) [Namanja-Magliano 2016]; 0.0000015 mM for 5'-methylthio-DADMe-immucillin A (pH and temperature not specified in the publication) [Namanja-Magliano 2016]
KM in Mycobacterium tuberculosis: 0.0037 mM for 5'-methylthioadenosine (pH and temperature not specified in the publication) [Namanja-Magliano 2016]; 0.0109 mM for 5'-deoxyadenosine (pH and temperature not specified in the publication) [Namanja-Magliano 2016]; 0.0631 mM for S-adenosyl-L-homocysteine (pH and temperature not specified in the publication) [Namanja-Magliano 2016]
kcat in Mycobacterium tuberculosis: 0.004 s-1 for S-adenosyl-L-homocysteine (pH and temperature not specified in the publication) [Namanja-Magliano 2016]; 0.023 s-1 for 5'-methylthioadenosine (pH and temperature not specified in the publication) [Namanja-Magliano 2016]; 0.47 s-1 for 5'-deoxyadenosine (pH and temperature not specified in the publication) [Namanja-Magliano 2016]
kcat/KM in Mycobacterium tuberculosis: 0.06 mM-1 s-1 for S-adenosyl-L-homocysteine (pH and temperature not specified in the publication) [Namanja-Magliano 2016]; 6.3 mM-1 s-1 for 5'-methylthioadenosine (pH and temperature not specified in the publication) [Namanja-Magliano 2016]; 43.4 mM-1 s-1 for 5'-deoxyadenosine (pH and temperature not specified in the publication) [Namanja-Magliano 2016]
Subunits in Mycobacterium tuberculosis: homodimer (2 * 30900, SDS-PAGE) [Namanja-Magliano 2016]
Crystal structure in Mycobacterium tuberculosis: molecular modeling of structure and docking of inhibitors [Han 2017]
Cloning in Mycobacterium tuberculosis: expression in Escherichia coli [Han 2017]
Names used in Mycobacterium tuberculosis: MtnN [Han 2017]; 5'-dAdo nucleosidase [Namanja-Magliano 2016]; 5'-deoxyadenosine/5'-methylthioadenosine nucleosidase [Namanja-Magliano 2016]; 5'-methylthioadenosine/S-adenosylhomocysteine nucleosidase [Namanja-Magliano 2016]; MTAN [Namanja-Magliano 2016]; Rv0091 [Namanja-Magliano 2016]

Protein in Neisseria meningitidis: bifunctional 5-methylthioadenosine/S-adenosylhomocysteine nucleosidase [Singh 2007]; studied in [Clinch 2012]
Reaction and mechanism in Neisseria meningitidis: S-adenosyl-L-homocysteine + H2O = S-(5-deoxy-D-ribos-5-yl)-L-homocysteine + adenine (early SN1 transition state with significant N-glycosidic bond order at the transition state) [Singh 2007]
Natural substrates and products in Neisseria meningitidis: S-adenosyl-L-homocysteine + H2O -> S-(5-deoxy-D-ribos-5-yl)-L-homocysteine + adenine [Clinch 2012]
Inhibitors (-) in Neisseria meningitidis: (1S)-1-(9-deazaadenin-9-yl)-1,4-dideoxy-1,4-imino-5-methylthio-D-ribitol [Clinch 2012]; (2R)-2-[[(4-amino-5H-pyrrolo[3,2-d]pyrimidin-7-yl)methyl]amino]-3-(methylsulfanyl)propan-1-ol [Clinch 2012]; (2R,3R)-2-([[(4-amino-5H-pyrrolo[3,2-d]pyrimidin-7-yl)methyl](methyl)amino]methyl)-4-(methylsulfanyl)butane-1,3-diol [Clinch 2012]; (2R,3R)-2-[[(4-amino-5H-pyrrolo[3,2-d]pyrimidin-7-yl)methyl]amino]-4-(methylsulfanyl)butane-1,3-diol [Clinch 2012]; (2R,3S)-2-[[(4-amino-5H-pyrrolo[3,2-d]pyrimidin-7-yl)methyl]amino]-4-(methylsulfanyl)butane-1,3-diol [Clinch 2012]; (2R,3S)-4-[[(4-amino-5H-pyrrolo[3,2-d]pyrimidin-7-yl)methyl](methyl)amino]-3-[(methylsulfanyl)methyl]butane-1,2-diol [Clinch 2012]; (2S)-1-[[(4-amino-5H-pyrrolo[3,2-d]pyrimidin-7-yl)methyl]amino]-3-(methylsulfanyl)propan-2-ol [Clinch 2012]; (2S)-2-[[(1S)-1-(4-amino-5H-pyrrolo[3,2-d]pyrimidin-7-yl)-2-hydroxyethyl]amino]-3-(methylsulfanyl)propan-1-ol [Clinch 2012]; (2S,3R)-1-[[(4-amino-5H-pyrrolo[3,2-d]pyrimidin-7-yl)methyl](methyl)amino]-4-(methylsulfanyl)butane-2,3-diol [Clinch 2012]; (2S,3R)-2-[[(4-amino-5H-pyrrolo[3,2-d]pyrimidin-7-yl)methyl]amino]-4-(methylsulfanyl)butane-1,3-diol [Clinch 2012]; (2S,3R)-N-[(4-amino-5H-pyrrolo[3,2-d]pyrimidin-7-yl)methyl]-3,4-dihydroxy-2-[(methylsulfanyl)methyl]butan-1-aminium trifluoroacetate [Clinch 2012]; (2S,3S)-2-[[(4-amino-5H-pyrrolo[3,2-d]pyrimidin-7-yl)methyl]amino]-4-(methylsulfanyl)butane-1,3-diol [Clinch 2012]; (3R,4S)-1-[(9-deazaadenin-9-yl)methyl]3-hydroxy-4-methylthiomethylpyrrolidine [Clinch 2012]; 2-[[(4-amino-5H-pyrrolo[3,2-d]pyrimidin-7-yl)methyl]amino]-2-[(methylsulfanyl)methyl]propane-1,3-diol [Clinch 2012]; 2-[[(4-amino-5H-pyrrolo[3,2-d]pyrimidin-7-yl)methyl]amino]-3-(methylsulfanyl)propan-1-ol [Clinch 2012]
Ki in Neisseria meningitidis: 0.00000014 mM for (3R,4S)-1-[(9-deazaadenin-9-yl)methyl]3-hydroxy-4-methylthiomethylpyrrolidine (pH and temperature not specified in the publication) [Clinch 2012]; 0.00000036 mM for (1S)-1-(9-deazaadenin-9-yl)-1,4-dideoxy-1,4-imino-5-methylthio-D-ribitol (pH and temperature not specified in the publication) [Clinch 2012]; 0.0000008 mM for (2R)-2-[[(4-amino-5H-pyrrolo[3,2-d]pyrimidin-7-yl)methyl]amino]-3-(methylsulfanyl)propan-1-ol (pH and temperature not specified in the publication) [Clinch 2012]; 0.0000009 mM for (2R,3S)-2-[[(4-amino-5H-pyrrolo[3,2-d]pyrimidin-7-yl)methyl]amino]-4-(methylsulfanyl)butane-1,3-diol (pH and temperature not specified in the publication) [Clinch 2012]; 0.0000012 mM for 2-[[(4-amino-5H-pyrrolo[3,2-d]pyrimidin-7-yl)methyl]amino]-3-(methylsulfanyl)propan-1-ol (pH and temperature not specified in the publication) [Clinch 2012]; 0.0000018 mM for (2S,3S)-2-[[(4-amino-5H-pyrrolo[3,2-d]pyrimidin-7-yl)methyl]amino]-4-(methylsulfanyl)butane-1,3-diol (pH and temperature not specified in the publication) [Clinch 2012]; 0.000004 mM for 2-[[(4-amino-5H-pyrrolo[3,2-d]pyrimidin-7-yl)methyl]amino]-2-[(methylsulfanyl)methyl]propane-1,3-diol (pH and temperature not specified in the publication) [Clinch 2012]; 0.000005 mM for (2S,3R)-N-[(4-amino-5H-pyrrolo[3,2-d]pyrimidin-7-yl)methyl]-3,4-dihydroxy-2-[(methylsulfanyl)methyl]butan-1-aminium trifluoroacetate (pH and temperature not specified in the publication) [Clinch 2012]; 0.000006 mM for (2S,3R)-2-[[(4-amino-5H-pyrrolo[3,2-d]pyrimidin-7-yl)methyl]amino]-4-(methylsulfanyl)butane-1,3-diol (pH and temperature not specified in the publication) [Clinch 2012]; 0.00001 mM for (2R,3R)-2-[[(4-amino-5H-pyrrolo[3,2-d]pyrimidin-7-yl)methyl]amino]-4-(methylsulfanyl)butane-1,3-diol (pH and temperature not specified in the publication) [Clinch 2012]; 0.000036 mM for (2S)-1-[[(4-amino-5H-pyrrolo[3,2-d]pyrimidin-7-yl)methyl]amino]-3-(methylsulfanyl)propan-2-ol (pH and temperature not specified in the publication) [Clinch 2012]; 0.000047 mM for (2S)-2-[[(1S)-1-(4-amino-5H-pyrrolo[3,2-d]pyrimidin-7-yl)-2-hydroxyethyl]amino]-3-(methylsulfanyl)propan-1-ol (pH and temperature not specified in the publication) [Clinch 2012]; 0.000061 mM for (2R,3S)-4-[[(4-amino-5H-pyrrolo[3,2-d]pyrimidin-7-yl)methyl](methyl)amino]-3-[(methylsulfanyl)methyl]butane-1,2-diol (pH and temperature not specified in the publication) [Clinch 2012]; 0.000085 mM for (2S,3R)-1-[[(4-amino-5H-pyrrolo[3,2-d]pyrimidin-7-yl)methyl](methyl)amino]-4-(methylsulfanyl)butane-2,3-diol (pH and temperature not specified in the publication) [Clinch 2012]
Ki in Neisseria meningitidis: 0.000132 mM for (2R,3R)-2-([[(4-amino-5H-pyrrolo[3,2-d]pyrimidin-7-yl)methyl](methyl)amino]methyl)-4-(methylsulfanyl)butane-1,3-diol (pH and temperature not specified in the publication) [Clinch 2012]
Names used in Neisseria meningitidis: methylthioadenosine/S-adenosylhomocysteine nucleosidase [Clinch 2012]; MTAN [Clinch 2012]

Protein in Helicobacter pylori: mtnN (Q9ZMY2) [Ronning 2010]; studied in [Mishra 2012]; A0A1W0VQJ9 [Harijan 2019]
Natural substrates and products in Helicobacter pylori: S-adenosyl-L-homocysteine + H2O -> S-(5-deoxy-D-ribos-5-yl)-L-homocysteine + adenine [Ronning 2010, Mishra 2012]
Substrates and products in Helicobacter pylori: 5'-deoxyadenosine + H2O -> 5-deoxy-D-ribose + adenine [Ronning 2010]; 5'-methylthioadenosine + H2O -> 5-methylthio-D-ribose + adenine [Ronning 2010]; S-adenosyl-L-homocysteine + H2O => S-(5-deoxy-D-ribos-5-yl)-L-homocysteine + adenine [Ronning 2010]
Inhibitors (-) in Helicobacter pylori: Tris (weak inhibitor; weak inhibitor, about 20% residual activity at 250 mM) [Ronning 2010]; (4S)-1-[(4-amino-5H-pyrrolo[3,2-d]pyrimidin-7-yl)methyl]-4-[(ethynylsulfanyl)methyl]pyrrolidin-3-ol (transition-state analogue, shows significant overlap in specificity with human 5'-methylthioadenosine phosphorylase MTAP) [Harijan 2019]; (4S)-1-[(4-amino-5H-pyrrolo[3,2-d]pyrimidin-7-yl)methyl]-4-[[(pent-4-yn-1-yl)sulfanyl]methyl]pyrrolidin-3-ol (transition-state analogue, best binding inhibitor tested, shows significant overlap in specificity with human 5'-methylthioadenosine phosphorylase MTAP) [Harijan 2019]
Ki in Helicobacter pylori: 25.24 mM for Tris (at 37°C, pH 7.5) [Ronning 2010]
KM in Helicobacter pylori: 0.0449 mM for 5'-methylthioadenosine (at 37°C in 100 mM HEPES, 50 mM KCl, pH 7.5) [Ronning 2010]; 0.01 mM for S-adenosyl-L-homocysteine (wild type enzyme, in 100 mM HEPES and 50 mM KCl buffer (pH 7.2), at 37°C) [Mishra 2012]; 0.014 mM for S-adenosyl-L-homocysteine (mutant enzyme H109A, in 100 mM HEPES and 50 mM KCl buffer (pH 7.2), at 37°C) [Mishra 2012]; 0.019 mM for S-adenosyl-L-homocysteine (mutant enzyme F107A, in 100 mM HEPES and 50 mM KCl buffer (pH 7.2), at 37°C) [Mishra 2012]
kcat in Helicobacter pylori: 4.92 s-1 for 5'-methylthioadenosine (at 37°C in 100 mM HEPES, 50 mM KCl, pH 7.5) [Ronning 2010]; 0.44 s-1 for S-adenosyl-L-homocysteine (mutant enzyme F107A, in 100 mM HEPES and 50 mM KCl buffer (pH 7.2), at 37°C) [Mishra 2012]; 0.74 s-1 for S-adenosyl-L-homocysteine (mutant enzyme H109A, in 100 mM HEPES and 50 mM KCl buffer (pH 7.2), at 37°C) [Mishra 2012]; 1.8 s-1 for S-adenosyl-L-homocysteine (wild type enzyme, in 100 mM HEPES and 50 mM KCl buffer (pH 7.2), at 37°C) [Mishra 2012]
kcat/KM in Helicobacter pylori: 23 mM-1 s-1 for S-adenosyl-L-homocysteine (mutant enzyme F107A, in 100 mM HEPES and 50 mM KCl buffer (pH 7.2), at 37°C) [Mishra 2012]; 51 mM-1 s-1 for S-adenosyl-L-homocysteine (mutant enzyme H109A, in 100 mM HEPES and 50 mM KCl buffer (pH 7.2), at 37°C) [Mishra 2012]; 170 mM-1 s-1 for S-adenosyl-L-homocysteine (wild type enzyme, in 100 mM HEPES and 50 mM KCl buffer (pH 7.2), at 37°C) [Mishra 2012]
Subunits in Helicobacter pylori: homodimer (x-ray crystallography) [Ronning 2010]
Crystal structure in Helicobacter pylori: enzyme alone, in complex with formycin A and in complex with adenine, hanging drop vapor diffusion method, using 0.1 M Tris pH 8.5 and 16% (w/v) polyethyleneglycol 8000, at 18°C [Ronning 2010]; enzyme only or in complex with formycin A or adenine, hanging drop vapor diffusion method, using 0.1 M Tris pH 8.5 and 16% (w/v) polyethyleneglycol 8000, at 18°C [Ronning 2010]; hanging drop vapor diffusion method. Inactive D198N mutant bound to S-adenosyl-L-homocysteine and active enzyme bound to S-(5-deoxy-D-ribos-5-yl)-L-homocysteine and adenine using 0.05 M magnesium chloride hexahydrate, 0.1 M HEPES (pH 7.5), and 30% (v/v) PEG-MME 550 [Mishra 2012]; structure in complex with transition state analogue inhibitors [Harijan 2019]
Cloning in Helicobacter pylori: expressed in Escherichia coli BL21(DE3) Rosetta cells [Mishra 2012]
Purification in Helicobacter pylori: HisTrap column chromatography and Superdex 200 gel filtration [Ronning 2010, Mishra 2012]
Names used in Helicobacter pylori: 5'-methylthioadenosine/S-adenosylhomocysteine nucleosidase [Ronning 2010, Mishra 2012]; 5-methylthioadenosine/S-adenosylhomocysteine nucleosidase [Ronning 2010]; MTAN [Ronning 2010, Mishra 2012]; BW246_00770 [Harijan 2019]

Protein in Staphylococcus aureus: studied in [Walker 1975, Wang 2014, Bao 2013]; mtnN (Q99TQ0) [Siu 2008b]
Natural substrates and products in Staphylococcus aureus: 5'-methylthioadenosine + H2O -> ? [Walker 1975]; S-adenosyl-L-homocysteine + H2O -> ? [Walker 1975]; S-adenosyl-L-homocysteine + H2O -> S-(5-deoxy-D-ribos-5-yl)-L-homocysteine + adenine [Wang 2014, Bao 2013]
Substrates and products in Staphylococcus aureus: 5'-methylthioadenosine + H2O -> 5-methylthio-D-ribose + adenine [Walker 1975]; S-adenosyl-L-homocysteine + H2O -> adenine + S-ribosyl-L-homocysteine [Walker 1975, Siu 2008b]
Inhibitors (-) in Staphylococcus aureus: methylthio-DADMe-immucillin-A (i.e. (3R,4S)-1-[(4-amino-5H-pyrrolo[3,2-d]pyrimidin-7-yl)methyl]-4-[(methylsulfanyl)methyl]pyrrolidin-3-ol) [Wang 2014]
KM in Staphylococcus aureus: 0.00252 mM for S-adenosyl-L-homocysteine (recombinant enzyme, in 50 mM potassium phosphate, pH 7.0) [Siu 2008b]
kcat in Staphylococcus aureus: 0.00873 s-1 for S-adenosyl-L-homocysteine (recombinant enzyme, in 50 mM potassium phosphate, pH 7.0) [Siu 2008b]
Function in Staphylococcus aureus: physiological function (the enzyme is essential for the virulence of Staphylococcus aureus and contributes to sepsis infection of mice. The enzyme is not essential for growth under nutrient-rich conditions, but is essential for autoinducer-2 production) [Bao 2013]
Variants in Staphylococcus aureus: E173Q (inactive) [Wang 2014]; F104C/C186S (the mutations give an enzyme with steady-state kinetic properties similar to the native enzyme) [Wang 2014]
Subunits in Staphylococcus aureus: dimer (biologically active dimer, X-ray crystallography) [Siu 2008b]; homodimer [Wang 2014]
pH optimum in Staphylococcus aureus: 5.5-7 [Walker 1975]
Crystal structure in Staphylococcus aureus: in complex with the transition-state analogue formycin A, hanging drop vapour diffusion method, using 50 mM potassium phosphate with 20% (w/v) PEG 8000 [Siu 2008b]
Cloning in Staphylococcus aureus: expressed in Escherichia coli BL21 (DE3) cells [Siu 2008b]; expressed in Escherichia coli BL21(DE3) cells [Wang 2014]; expressed in Escherichia coli DH5alpha cells [Bao 2013]
Purification in Staphylococcus aureus: Ni-NTA Superflow resin column chromatography and Superdex-200 gel filtration [Siu 2008b]; Ni-NTA column chromatography and Superdex 200 gel filtration [Wang 2014]
Names used in Staphylococcus aureus: 5-methylthioadenosine/S-adenosylhomocysteine nucleosidase [Siu 2008b]; MTAN (MTAN is a dual substrate-specific enzyme that irreversibly hydrolyzes the glycosidic bond of 5'-methylthioadenosine or S-adenosyl-L-homocysteine) [Siu 2008b]; methylthioadenosine nucleosidase [Wang 2014]; MTAN [Wang 2014]; methylthioadenosine/S-adenosylhomocysteine nucleosidase [Bao 2013]; MTA/SAH nucleosidase [Bao 2013]; Pfs [Bao 2013]

References:
[Walker 1975] Walker, R.D.; Duerre, J.A. S-Adenosylhomocysteine metabolism in various species (1975), Can. J. Biochem., 53, 312-319.
[Cluss 2004] Cluss, R.G.; Silverman, D.A.; Stafford, T.R. Extracellular secretion of the Borrelia burgdorferi Oms28 porin and Bgp, a glycosaminoglycan binding protein (2004), Infect. Immun., 72, 6279-6286.
[Singh 2007] Singh, V.; Luo, M.; Brown, R.L.; Norris, G.E.; Schramm, V.L. Transition-state structure of Neisseria meningitides 5-methylthioadenosine/S-adenosylhomocysteine nucleosidase (2007), J. Am. Chem. Soc., 129, 13831-13833.
[Siu 2008b] Siu, K.K.; Lee, J.E.; Smith, G.D.; Horvatin-Mrakovcic, C.; Howell, P.L. Structure of Staphylococcus aureus 5-methylthioadenosine/S-adenosylhomocysteine nucleosidase (2008), Acta Crystallogr. Sect. F, 64, 343-350.
[Cornell 2009] Cornell, K.A.; Primus, S.; Martinez, J.A.; Parveen, N. Assessment of methylthioadenosine/S-adenosylhomocysteine nucleosidases of Borrelia burgdorferi as targets for novel antimicrobials using a novel high-throughput method (2009), J. Antimicrob. Chemother., 63, 1163-1172.
[Gutierrez 2009] Gutierrez, J.A.; Crowder, T.; Rinaldo-Matthis, A.; Ho, M.C.; Almo, S.C.; Schramm, V.L. Transition state analogs of 5'-methylthioadenosine nucleosidase disrupt quorum sensing (2009), Nat. Chem. Biol., 5, 251-257.
[Parveen 2011] Parveen, N.; Cornell, K.A. Methylthioadenosine/S-adenosylhomocysteine nucleosidase, a critical enzyme for bacterial metabolism (2011), Mol. Microbiol., 79, 7-20.
[Ronning 2010] Ronning, D.R.; Iacopelli, N.M.; Mishra, V. Enzyme-ligand interactions that drive active site rearrangements in the Helicobacter pylori 5-methylthioadenosine/S-adenosylhomocysteine nucleosidase (2010), Protein Sci., 19, 2498-2510.
[Kang 2014] Kang, X.; Zhao, Y.; Jiang, D.; Li, X.; Wang, X.; Wu, Y.; Chen, Z.; Zhang, X.C. Crystal structure and biochemical studies of Brucella melitensis 5-methylthioadenosine/S-adenosylhomocysteine nucleosidase (2014), Biochem. Biophys. Res. Commun., 446, 965-970.
[Mishra 2012] Mishra, V.; Ronning, D.R. Crystal structures of the Helicobacter pylori MTAN enzyme reveal specific interactions between S-adenosylhomocysteine and the 5-alkylthio binding subsite (2012), Biochemistry, 51, 9763-9772.
[Wang 2014] Wang, S.; Thomas, K.; Schramm, V.L. Catalytic site cooperativity in dimeric methylthioadenosine nucleosidase (2014), Biochemistry, 53, 1527-1535.
[Clinch 2012] Clinch, K.; Evans, G.B.; Froehlich, R.F.; Gulab, S.A.; Gutierrez, J.A.; Mason, J.M.; Schramm, V.L.; Tyler, P.C.; Woolhouse, A.D. Transition state analogue inhibitors of human methylthioadenosine phosphorylase and bacterial methylthioadenosine/S-adenosylhomocysteine nucleosidase incorporating acyclic ribooxacarbenium ion mimics (2012), Bioorg. Med. Chem., 20, 5181-5187.
[Bao 2013] Bao, Y.; Li, Y.; Jiang, Q.; Zhao, L.; Xue, T.; Hu, B.; Sun, B. Methylthioadenosine/S-adenosylhomocysteine nucleosidase (Pfs) of Staphylococcus aureus is essential for the virulence independent of LuxS/AI-2 system (2013), Int. J. Med. Microbiol., 303, 190-200.
[Harijan 2019] Harijan, R.K.; Hoff, O.; Ducati, R.G.; Firestone, R.S.; Hirsch, B.M.; Evans, G.B.; Schramm, V.L.; Tyler, P.C. Selective inhibitors of Helicobacter pylori methylthioadenosine nucleosidase and human methylthioadenosine phosphorylase (2019), J. Med. Chem., 62, 3286-3296 .
[Han 2017] Han, T.; Li, Y.; Shan, Q.; Liang, W.; Hao, W.; Li, Y.; Tan, X.; Gu, J. Characterization of S-adenosylhomocysteine/Methylthioadenosine nucleosidase on secretion of AI-2 and biofilm formation of Escherichia coli (2017), Microb. Pathog., 108, 78-84 .
[Namanja-Magliano 2016] Namanja-Magliano, H.A.; Stratton, C.F.; Schramm, V.L. Transition state structure and inhibition of Rv0091, a 5'-deoxyadenosine/5'-methylthioadenosine nucleosidase from Mycobacterium tuberculosis (2016), ACS Chem. Biol., 11, 1669-1676 .